Isoprenoid biosynthesis in Methanosarcina mazei (strain ATCC BAA-159 / DSM 3647 / Goe1 / Go1 / JCM 11833 / OCM 88) (Methanosarcina frisia)

Class: Isoprenoid biosynthesis

Member: Prenyl-diphosphate phosphatase, gene MM_2582, UniProt Q8PTX6, EC 3.6.1.76
  dimethylallyl diphosphate + H2O => dimethylallyl phosphate + phosphate + H(+) [RHEA:70507] PMID:34864834
  isopentenyl diphosphate + H2O => isopentenyl phosphate + phosphate + H(+) [RHEA:70503] PMID:34864834
  (2E,6E)-farnesyl diphosphate + H2O => (2E,6E)-farnesyl phosphate + phosphate + H(+) [RHEA:48128] PMID:34864834
  (2E)-geranyl diphosphate + H2O => (2E)-geranyl phosphate + phosphate + H(+) [RHEA:47944] PMID:34864834
  Cofactors: Mg(2+)
  Evidence for the pathway: curator inference (PMID:34864834)
